Phenylalanine metabolism; rn01120 Microbial metabolism in diverse environments; rn01220 Degradation of aromatic compounds in Acinetobacter baumannii ATCC 19606 = CIP 70.34 = JCM 6841
Subsystem of Curated model of A. baumannii ATCC 19606 (BioModels MODEL2406250008), a genome-scale metabolic model of Acinetobacter baumannii ATCC 19606 = CIP 70.34 = JCM 6841. It holds 2 reactions and 1 gene.

1. 3-phenylpropanoate,NADH:oxygen oxidoreductase (2,3-hydroxylating), EC 1.14.12.19
   NADH + Oxygen + H+ + Phenylpropanoate <=> NAD+ + cis-3-(Carboxy-ethyl)-3,5-cyclo-hexadiene-1,2-diol  (cytoplasm)
   Genes: PROKKA_00208

2. trans-cinnamate,NADH:oxygen oxidoreductase (2,3-hydroxylating), EC 1.14.12.19
   NADH + Oxygen + H+ + trans-Cinnamate <=> NAD+ + cis-3-(3-Carboxyethenyl)-3,5-cyclohexadiene-1,2-diol  (cytoplasm)
   Genes: PROKKA_00208